superpathway of histidine, purine, and pyrimidine biosynthesis

Organisms with evidence: Escherichia coli K-12 substr. MG1655
Source: MetaCyc
The source copy stores no step order; order and directions below are inferred from shared metabolites.

Steps:
1. 5-phospho-β-D-ribosylamine + ATP + glycine => H+ + ADP + phosphate + N1-(5-phospho-β-D-ribosyl)glycinamide (EC 6.3.4.13; GLYRIBONUCSYN-RXN)
   enzyme: phosphoribosylglycinamide ligase [Homo sapiens], encoded by GART (P22102); located in cytoplasm
   enzyme: phosphoribosylglycinamidine synthetase [Saccharomyces cerevisiae], encoded by ADE5,7 (YGL234W); cofactors: Mg2+, K+; inhibited by AMP (competitive)
   enzyme: phosphoribosylamine—glycine ligase [Escherichia coli], encoded by purD (b4005); inhibited by 5-phospho-β-D-ribosylamine (competitive), β-alanine (competitive), adenosine 5'[β,γ-methylene]triphosphate (competitive); located in cytosol
2. N1-(5-phospho-β-D-ribosyl)glycinamide + formate + ATP => H+ + N2-formyl-N1-(5-phospho-β-D-ribosyl)glycinamide + ADP + phosphate (EC 6.3.1.21; GARTRANSFORMYL2-RXN)
   enzyme: phosphoribosylglycinamide formyltransferase [Methanocaldococcus jannaschii], encoded by purT (MJ1486)
   enzyme: phosphoribosylglycinamide formyltransferase [Escherichia coli], encoded by purT (b1849); cofactors: Co2+, Mn2+, Mg2+; located in cytosol
3. ATP + N2-formyl-N1-(5-phospho-β-D-ribosyl)glycinamide + L-glutamine + H2O => H+ + L-glutamate + ADP + phosphate + 2-(formamido)-N1-(5-phospho-β-D-ribosyl)acetamidine (EC 6.3.5.3; FGAMSYN-RXN)
   enzyme: phosphoribosylformylglycinamidine synthase [Homo sapiens], encoded by PFAS (O15067); located in cytoplasm
   enzyme: phosphoribosylformylglycinamidine synthetase [Saccharomyces cerevisiae], encoded by ADE6 (YGR061C); located in cytoplasm
   enzyme: phosphoribosylformylglycinamide synthetase [Escherichia coli], encoded by purL (b2557); cofactors: Mg2+; located in cytosol
4. ATP + 2-(formamido)-N1-(5-phospho-β-D-ribosyl)acetamidine => H+ + ADP + phosphate + 5-amino-1-(5-phospho-β-D-ribosyl)imidazole (EC 6.3.3.1; AIRS-RXN)
   enzyme: phosphoribosylaminoimidazole synthetase [Homo sapiens], encoded by GART (P22102); located in cytoplasm
   enzyme: phosphoribosylformylglycinamidine cyclo-ligase [Saccharomyces cerevisiae], encoded by ADE5,7 (YGL234W); cofactors: Mg2+, K+; inhibited by AMP (competitive)
   enzyme: phosphoribosylformylglycinamide cyclo-ligase [Escherichia coli], encoded by purM (b2499); cofactors: K+, Mg2+; inhibited by ADP, 5-amino-1-(5-phospho-β-D-ribosyl)imidazole, phosphate, ADP (competitive); located in cytosol
5. 5-amino-1-(5-phospho-β-D-ribosyl)imidazole + ATP + hydrogencarbonate => 2 H+ + N5-carboxyaminoimidazole ribonucleotide + ADP + phosphate (EC 6.3.4.18; RXN0-742)
   enzyme: 5-(carboxyamino)imidazole ribonucleotide synthase [Escherichia coli], encoded by purK (b0522); located in cytosol
6. N5-carboxyaminoimidazole ribonucleotide => 5-amino-1-(5-phospho-D-ribosyl)imidazole-4-carboxylate (EC 5.4.99.18; RXN0-743)
   enzyme: N5-carboxyaminoimidazole ribonucleotide mutase [Escherichia coli], encoded by purE (b0523); inhibited by 4-nitro-5-aminoimidazole ribonucleotide; located in cytosol
7. (S)-dihydroorotate + H2O <=> H+ + N-carbamoyl-L-aspartate (EC 3.5.2.3; DIHYDROOROT-RXN)
   enzyme: dihydroorotase [Escherichia coli], encoded by pyrC (b1062); cofactors: Zn2+; located in cytosol
   enzyme: dihydrooratase [Saccharomyces cerevisiae], encoded by URA4 (YLR420W)
   enzyme: dihydroorotase [Homo sapiens], encoded by CAD (P27708); located in cytoplasm
   enzyme: dihydroorotase [Bacillus subtilis], encoded by pyrC (BSU15500)
8. H+ + N-carbamoyl-L-aspartate + phosphate <=> L-aspartate + carbamoyl phosphate (EC 2.1.3.2; ASPCARBTRANS-RXN)
   enzyme: aspartate transcarbamylase [Thermotoga maritima], encoded by pyrBI (TM_1642)
   enzyme: aspartate carbamoyltransferase [Arabidopsis thaliana], encoded by AT3G20330 (At3g20330)
   enzyme: aspartate carbamoyltransferase [Saccharomyces cerevisiae], encoded by URA2 (YJL130C); activated by UTP (allosteric); located in cytosol
   enzyme: aspartate carbamoyltransferase [Homo sapiens], encoded by CAD (P27708); located in cytoplasm
   enzyme: aspartate carbamoyltransferase [Bacillus subtilis], encoded by pyrB (BSU15490)
   enzyme: aspartate carbamoyltransferase [Escherichia coli], encoded by pyrB (b4245) + pyrI (b4244); activated by ATP (allosteric); inhibited by N-(phosphonacetyl)-L-aspartate (competitive), succinate (competitive), CTP (allosteric); located in cytosol
9. ATP + 5-amino-1-(5-phospho-D-ribosyl)imidazole-4-carboxylate + L-aspartate => H+ + ADP + phosphate + 5'-phosphoribosyl-4-(N-succinocarboxamide)-5-aminoimidazole (EC 6.3.2.6; SAICARSYN-RXN)
   enzyme: phosphoribosylaminoimidazole-succinocarboxamide synthase [Homo sapiens], encoded by PAICS (P22234); located in cytoplasm
   enzyme: phosphoribosylaminoimidazole-succinocarboxamide synthase [Escherichia coli], encoded by purC (b2476); inhibited by maleate (competitive), IMP (competitive); located in cytosol
   enzyme: phosphoribosylamidoimidazole-succinocarboxamide synthetase [Saccharomyces cerevisiae], encoded by ade1 (YAR015W); cofactors: Mg2+; inhibited by CTP, 5-amino-1-(5-phospho-D-ribosyl)imidazole-4-carboxamide (competitive), UTP, 5-amino-1-(5-phospho-β-D-ribosyl)imidazole (competitive)
   follows step 6
10. 5'-phosphoribosyl-4-(N-succinocarboxamide)-5-aminoimidazole => fumarate + 5-amino-1-(5-phospho-D-ribosyl)imidazole-4-carboxamide (EC 4.3.2.2; AICARSYN-RXN)
   enzyme: 5'-phosphoribosyl-4-(N-succinocarboxamide)-5-aminoimidazole lyase [Saccharomyces cerevisiae], encoded by ade13 (YLR359W)
   enzyme: 5'-phosphoribosyl-4-(N-succinocarboxamide)-5-aminoimidazole lyase [Escherichia coli], encoded by purB (b1131); located in cytosol
   enzyme: SAICAR lyase [Methanocaldococcus jannaschii], encoded by MJ0929
   enzyme: adenylosuccinate lyase [Homo sapiens], encoded by ADSL (P30566)
11. 5-phospho-β-D-ribosylamine + diphosphate + L-glutamate <=> 5-phospho-α-D-ribose 1-diphosphate + L-glutamine + H2O (EC 2.4.2.14; PRPPAMIDOTRANS-RXN)
   enzyme: amidophosphoribosyltransferase [Escherichia coli], encoded by purF (b2312); cofactors: Mg2+; activated by GDP, GTP; inhibited by 6-diazo-5-oxo-L-norleucine, p-mercuribenzoate, L-2-amino-4-oxo-5-chloropentanoate, iodoacetamide, AMP (competitive), ADP, GMP (competitive), IMP, GMP (allosteric), XMP; located in cytosol
   enzyme: phosphoribosylpyrophosphate amidotransferase [Saccharomyces cerevisiae], encoded by ADE4 (YMR300C); cofactors: Mg2+; inhibited by GTP, Co2+, Zn2+, Fe2+, Ca2+, ITP, ATP, AMP (allosteric), ADP (competitive)
   enzyme: amidophosphoribosyltransferase [Homo sapiens], encoded by PPAT (Q06203)
   enzyme: phosphoribosylpyrophosphate amidotransferase [Saccharomyces cerevisiae], encoded by ADE4 (YMR300C); cofactors: Mg2+; inhibited by ITP, GTP, ATP, AMP (allosteric), Co2+, Ca2+, Zn2+, ADP (competitive), Fe2+
12. D-ribose 5-phosphate + ATP <=> H+ + 5-phospho-α-D-ribose 1-diphosphate + AMP (EC 2.7.6.1; PRPPSYN-RXN)
   enzyme: ribose-phosphate pyrophosphokinase [Homo sapiens], encoded by PRPS1 (P60891), PRPS2 (P11908), PRPS1L1 (P21108)
   enzyme: ribose-phosphate pyrophosphokinase [Mycoplasma pneumoniae], encoded by prsA (MPN_073)
   enzyme: ribose-phosphate diphosphokinase [Escherichia coli], encoded by prs (b1207); activated by Mg2+, phosphate; inhibited by AMP (uncompetitive), MgADP (allosteric), Ca2+ (competitive); located in cytosol
13. ATP + 5-phospho-α-D-ribose 1-diphosphate <=> 1-(5-phospho-β-D-ribosyl)-ATP + diphosphate (EC 2.4.2.17; ATPPHOSPHORIBOSYLTRANS-RXN)
   enzyme: ATP-phosphoribosyl  transferase [Arabidopsis thaliana], encoded by AtATP-PRT2 (At1g09795); inhibited by L-histidine, 1,2,4-triazole-3-alanine; located in chloroplast
   enzyme: ATP-phosphoribosyl transferase [Arabidopsis thaliana], encoded by AtATP-PRT1 (At1g58080); inhibited by L-histidine, 1,2,4-triazole-3-alanine; located in chloroplast
   enzyme: ATP phosphoribosyltransferase [Escherichia coli], encoded by hisG (b2019); inhibited by 2,4-dinitrophenol (competitive), L-histidine (allosteric), AMP (competitive); located in cytosol
   enzyme: ATP phosphoribosyltransferase [Thermotoga maritima], encoded by hisG
   follows step 11
14. 1-(5-phospho-β-D-ribosyl)-ATP + H2O => 1-(5-phospho-β-D-ribosyl)-AMP + diphosphate + H+ (EC 3.6.1.31; HISTPRATPHYD-RXN)
   enzyme: phosphoribosyl-ATP pyrophosphatase [Escherichia coli], encoded by hisI (b2026); located in cytosol
   enzyme: phosphoribosyl-ATP pyrophosphohydrolase [Arabidopsis thaliana], encoded by At-IE (At1g31860); located in chloroplast
   enzyme: phosphoribosyl-ATP pyrophosphatase, gene not recorded
   enzyme: phosphoribosyl-ATP pyrophosphatase [Thermotoga maritima], encoded by hisI-E
   enzyme: phosphoribosyl-ATP pyrophosphatase [Desulfovibrio vulgaris], encoded by Q72CU7
15. 1-(5-phospho-β-D-ribosyl)-AMP + H2O => 1-(5-phospho-β-D-ribosyl)-5-[(5-phosphoribosylamino)methylideneamino]imidazole-4-carboxamide (EC 3.5.4.19; HISTCYCLOHYD-RXN)
   enzyme: phosphoribosyl-AMP cyclohydrolase [Arabidopsis thaliana], encoded by At-IE (At1g31860); located in chloroplast
   enzyme: phosphoribosyl-AMP cyclohydrolase, gene not recorded
   enzyme: phosphoribosyl-AMP cyclohydrolase [Escherichia coli], encoded by hisI (b2026); located in cytosol
   enzyme: phosphoribosyl-AMP cyclohydrolase [Thermotoga maritima], encoded by hisI-E
16. 1-(5-phospho-β-D-ribosyl)-5-[(5-phosphoribosylamino)methylideneamino]imidazole-4-carboxamide => phosphoribulosylformimino-AICAR-phosphate (EC 5.3.1.16; PRIBFAICARPISOM-RXN)
   enzyme: N1-((5'-phosphoribosyl)-formimino)-5-iminoimidazole-4-carboxyamide ribonucleotide isomerase, gene not recorded
   enzyme: 1-(5-phosphoribosyl)-5-[(5-phosphoribosylamino)methylideneamino]imidazole-4-carboxamide isomerase [Escherichia coli], encoded by hisA (b2024); located in cytosol
   enzyme: phosphoribosyl-formimino-5-aminoimidazole-4-carboxamide ribonucleotide isomerase [Arabidopsis thaliana], encoded by HISN3 (At2g36230); located in chloroplast
   enzyme: 1-(5-phosphoribosyl)-5-[(5-phosphoribosylamino)methylideneamino]imidazole-4-carboxamide isomerase [Thermotoga maritima], encoded by hisA
17. phosphoribulosylformimino-AICAR-phosphate + L-glutamine => H+ + L-glutamate + D-erythro-1-(imidazol-4-yl)-glycerol 3-phosphate + 5-amino-1-(5-phospho-D-ribosyl)imidazole-4-carboxamide (EC 4.3.2.10; GLUTAMIDOTRANS-RXN)
   enzyme: imidazole-glycerol-phosphate synthase [Thermotoga maritima], encoded by hisF (TM_1036) + hisH (TM_1038)
   enzyme: imidazole-glycerol-phosphate synthase [Arabidopsis thaliana], encoded by At-HF (At4g26900); located in chloroplast
   enzyme: imidazole glycerol phosphate synthase [Escherichia coli], encoded by hisH (b2023) + hisF (b2025); inhibited by Mg2+, Mn2+; located in cytosol
18. an N10-formyltetrahydrofolate + 5-amino-1-(5-phospho-D-ribosyl)imidazole-4-carboxamide <=> a tetrahydrofolate + 5-formamido-1-(5-phospho-D-ribosyl)-imidazole-4-carboxamide (EC 2.1.2.3; AICARTRANSFORM-RXN)
   enzyme: phosphoribosylaminoimidazolecarboxamide formyltransferase [Saccharomyces cerevisiae], encoded by ADE17 (YMR120C), ADE16 (YLR028C)
   enzyme: aminoimidazole carboxamide ribonucleotide formyltransferase [Homo sapiens], encoded by ATIC (OK/SW-cl.86)
   enzyme: AICAR transformylase [Escherichia coli], encoded by purH (b4006); located in cytosol
   follows step 10
19. 5-formamido-1-(5-phospho-D-ribosyl)-imidazole-4-carboxamide <=> IMP + H2O (EC 3.5.4.10; IMPCYCLOHYDROLASE-RXN)
   enzyme: inosine monophosphate cyclohydrolase [Saccharomyces cerevisiae], encoded by ADE16 (YLR028C), ADE17 (YMR120C)
   enzyme: inosine monophosphate cyclohydrolase [Methanocaldococcus jannaschii], encoded by purO (MJ0626)
   enzyme: IMP cyclohydrolase [Escherichia coli], encoded by purH (b4006); located in cytosol
   enzyme: IMP cyclohydrolase [Homo sapiens], encoded by ATIC (OK/SW-cl.86)
20. IMP + H2O + NAD+ <=> XMP + NADH + H+ (EC 1.1.1.205; IMP-DEHYDROG-RXN)
   enzyme: inosine-5'-monophosphate dehydrogenase [Homo sapiens], encoded by IMPDH1 (P20839); inhibited by mizoribine 5'-monophosphate (competitive)
   enzyme: inosine-5'-monophosphate dehydrogenase, gene not recorded
   enzyme: inosine 5'-monophosphate dehydrogenase [Escherichia coli], encoded by guaB (b2508); activated by K+, Cs+, ammonium, Rb+; inhibited by ATP, GMP (competitive), ribavirin-5'-monophosphate, ppGpp (competitive), 3-deaza-GMP, XMP (competitive); located in cytosol
   enzyme: IMP dehydrogenase, gene not recorded (protein IMP dehydrogenase monomer)
   enzyme: inosine-5'-monophosphate dehydrogenase [Homo sapiens], encoded by IMPDH2 (P12268)
   enzyme: inosine 5'-monophosphate dehydrogenase [Glycine max], encoded by IMPDH
21. XMP + H2O + L-glutamine + ATP => 2 H+ + L-glutamate + GMP + diphosphate + AMP (EC 6.3.5.2; GMP-SYN-GLUT-RXN)
   enzyme: GMP synthase [Saccharomyces cerevisiae], encoded by GUA1 (YMR217W)
   enzyme: xanthosine-5'-phosphate:L-glutamine amido-ligase (AMP-forming) [Escherichia coli], encoded by guaA (b2507); cofactors: Mg2+; inhibited by 5,5'-dithio-bis-2-nitrobenzoate, 6-diazo-5-oxo-L-norleucine (irreversible), tris, 3-bromopyruvate, psicofuranine (irreversible), N2-hydroxyguanosine 5'-monophosphate (competitive), diphosphate (competitive), acivicin, p-chloromercuribenzoate; located in cytosol
22. ATP + GMP <=> ADP + GDP (EC 2.7.4.8; GUANYL-KIN-RXN)
   enzyme: guanylate kinase [Escherichia coli], encoded by gmk (b3648); cofactors: Mg2+; activated by ammonium, K+; inhibited by AMP, dGTP (competitive), IMP, dXMP, guanosine (competitive), GDP (competitive), GTP (competitive); located in cytosol
   enzyme: GMP kinase [Saccharomyces cerevisiae], encoded by GUK1 (YDR454C); cofactors: Mg2+
   enzyme: GMP kinase [Homo sapiens], encoded by GUK1 (Q16774); located in cytosol
   enzyme: GMP kinase [Arabidopsis thaliana], encoded by AGK1 (At2g41880)
23. L-aspartate + IMP + GTP => adenylo-succinate + phosphate + GDP + 2 H+ (EC 6.3.4.4; ADENYLOSUCCINATE-SYNTHASE-RXN)
   enzyme: adenylosuccinate synthase [Arabidopsis thaliana], encoded by PURA (At3g57610)
   enzyme: adenylosuccinate synthetase [Escherichia coli], encoded by purA (b4177); cofactors: Mg2+; inhibited by ppGp (competitive), Zn2+, ppGpp (competitive); located in cytosol
   enzyme: adenylosuccinate synthetase [Saccharomyces cerevisiae], encoded by ade12 (YNL220W); cofactors: Mg2+; inhibited by ATP, ADP, GMP (competitive), hydroxylamine (competitive), GDP (competitive), Mn2+, chloride, Zn2+, AMP
   follows step 19, 8
24. adenylo-succinate => AMP + fumarate (EC 4.3.2.2; AMPSYN-RXN)
   enzyme: adenylosuccinate lyase [Methanocaldococcus jannaschii], encoded by MJ0929
   enzyme: adenylosuccinate lyase [Saccharomyces cerevisiae], encoded by ade13 (YLR359W)
   enzyme: adenylosuccinate lyase [Homo sapiens], encoded by ADSL (P30566)
   enzyme: adenylosuccinate lyase [Escherichia coli], encoded by purB (b1131); located in cytosol
25. D-erythro-1-(imidazol-4-yl)-glycerol 3-phosphate => 3-(imidazol-4-yl)-2-oxopropyl phosphate + H2O (EC 4.2.1.19; IMIDPHOSDEHYD-RXN)
   enzyme: imidazoleglycerol-phosphate dehydratase [Escherichia coli], encoded by hisB (b2022); cofactors: Mg2+; inhibited by phosphate (competitive), Zn2+, 3-amino-1,2,4-triazole (competitive); located in cytosol
   enzyme: imidazoleglycerolphosphate dehydratase [Arabidopsis thaliana], encoded by HISN5A (At3g22425); activated by 2-mercaptoethanol, Mn2+; inhibited by 1,2,4-triazole-3-alanine; located in chloroplast
   enzyme: imidazoleglycerol phosphate dehydratase, gene not recorded
   enzyme: imidazoleglycerolphosphate dehydratase [Thermotoga maritima], encoded by hisB
   follows step 17
26. 3-(imidazol-4-yl)-2-oxopropyl phosphate + L-glutamate <=> L-histidinol phosphate + 2-oxoglutarate (EC 2.6.1.9; HISTAMINOTRANS-RXN)
   enzyme: histidinol-phosphate aminotransferase [Escherichia coli], encoded by hisC (b2021); located in cytosol
   enzyme: histidinol phosphate aminotransferase, gene not recorded
   enzyme: L-histidinol-phosphate:2-oxoglutarate aminotransferase, gene not recorded (protein histidinol-phosphate aminotransferase)
   enzyme: histidinol phosphate aminotransferase [Thermotoga maritima], encoded by hisC
   enzyme: histidinol phosphate aminotransferase [Bacillus subtilis], encoded by hisC
27. L-histidinol phosphate + H2O => histidinol + phosphate (EC 3.1.3.15; HISTIDPHOS-RXN)
   enzyme: histidinol phosphate phosphatase [Arabidopsis thaliana], encoded by HISN7 (At4g39120)
   enzyme: histidinol-phosphatase [Corynebacterium glutamicum], encoded by hisN (Cgl0799); cofactors: Mg2+
   enzyme: L-histidinol-phosphate phosphatase [Escherichia coli], encoded by phoA (b0383); located in periplasm (sensu Gram-negative Bacteria)
   enzyme: histidinol-phosphatase [Escherichia coli], encoded by hisB (b2022); cofactors: Mg2+; inhibited by histidinol (competitive), L-histidine (competitive); located in cytosol
   enzyme: histidinol phosphate phosphatase [Thermus thermophilus], encoded by hisK (Q5SLG2); cofactors: Fe2+, Zn2+
28. histidinol + NAD+ <=> H+ + histidinal + NADH (EC 1.1.1.23; HISTOLDEHYD-RXN)
   enzyme: histidinol dehydrogenase, gene not recorded; activated by Mn2+; inhibited by Cu2+, Zn2+, Mg2+, Ca2+
   enzyme: histidinol dehydrogenase [Escherichia coli], encoded by hisD (b2020); cofactors: Mn2+; located in cytosol
29. histidinal + NAD+ + H2O => 2 H+ + L-histidine + NADH (EC 1.1.1.23; HISTALDEHYD-RXN)
   enzyme: histidinal dehydrogenase, gene not recorded (protein histidinol dehydrogenase)
   enzyme: histidinal dehydrogenase [Escherichia coli], encoded by hisD (b2020); cofactors: Mn2+; located in cytosol
   enzyme: histidinol dehydrogenase, gene not recorded
30. an electron-transfer quinone [out] + (S)-dihydroorotate => an electron-transfer quinol [out] + orotate (EC 1.3.5.2; DIHYDROOROTATE-DEHYDROGENASE-RXN)
   enzyme: dihydroorotate dehydrogenase [Arabidopsis thaliana], encoded by PYRD (At5g23300)
   enzyme: dihydroorotate dehydrogenase [Escherichia coli], encoded by pyrD (b0945); cofactors: FMN; inhibited by orotate (competitive); located in cytosol, inner membrane (sensu Gram-negative Bacteria)
31. 5-phospho-α-D-ribose 1-diphosphate + orotate <=> orotidine 5'-phosphate + diphosphate (EC 2.4.2.10; OROPRIBTRANS-RXN)
   enzyme: orotate phosphoribosyltransferase [Saccharomyces cerevisiae], encoded by URA5 (YML106W), URA10 (YMR271C)
   enzyme: orotate phosphoribosyltransferase [Escherichia coli], encoded by pyrE (b3642); cofactors: Mg2+; located in cytosol
   enzyme: orotate phosphoribosyltransferase [Bacillus subtilis], encoded by pyrE (BSU15560)
   enzyme: orotate phosphoribosyltransferase [Arabidopsis thaliana], encoded by PYRE-F (At3g54470)
   follows step 11, 12
32. orotidine 5'-phosphate + H+ => UMP + CO2 (EC 4.1.1.23; OROTPDECARB-RXN)
   enzyme: orotidine-5'-phosphate decarboxylase [Arabidopsis thaliana], encoded by PYRE-F (At3g54470)
   enzyme: orotidine-5'-phosphate decarboxylase [Escherichia coli], encoded by pyrF (b1281); inhibited by 6-phosphonouridine 5'-monophosphate (competitive); located in cytosol
   enzyme: orotidine-5'-phosphate decarboxylase [Saccharomyces cerevisiae], encoded by URA3 (YEL021W); inhibited by 1-(5'-phospho-β-D-ribofuranosyl)barbiturate
   enzyme: orotidine 5'-phosphate decarboxylase [Bacillus subtilis], encoded by pyrF (BSU15550)
33. ATP + UMP => ADP + UDP (EC 2.7.4.22, 2.7.4.14; RXN-12002)
   enzyme: UMP kinase [Escherichia coli], encoded by pyrH (b0171); activated by GTP (allosteric); inhibited by UTP (competitive); located in cytosol
   enzyme: UMP kinase [Homo sapiens], encoded by CMPK1 (P30085)
   enzyme: UMP kinase [Saccharomyces cerevisiae], encoded by URA6 (YKL024C); located in cytosol, nuclear lumen
   enzyme: UMP kinase [Arabidopsis thaliana], encoded by PYR6 (At5g26667); inhibited by P1,P5-bis(5'-adenosyl) pentaphosphate (competitive)
34. ADP + a reduced thioredoxin => dADP + an oxidized thioredoxin + H2O (EC 1.17.4.1; ADPREDUCT-RXN)
   enzyme: ADP reductase [Homo sapiens], encoded by RRM1 (P23921) + RRM2 (P31350); cofactors: binuclear non-heme iron cluster; located in cytosol
   enzyme: ADP reductase [Saccharomyces cerevisiae], encoded by RNR2 (YJL026W) + RNR4 (YGR180C) + RNR1 (YER070W), RNR3 (YIL066C)
   enzyme: ADP reductase [Escherichia coli], encoded by nrdA (b2234) + nrdB (b2235); located in cytosol
   enzyme: ADP reductase [Arabidopsis thaliana], encoded by RNR1 (At2g21790) + RNR2A (At3g23580); cofactors: binuclear non-heme iron cluster
35. ADP + a reduced NrdH glutaredoxin-like protein => dADP + an oxidized NrdH glutaredoxin-like protein + H2O (EC 1.17.4.1; RXN0-747)
   enzyme: 2'-deoxyadenosine 5'-diphosphate:oxidized NrdH glutaredoxin-like protein oxidoreductase [Escherichia coli], encoded by nrdE (b2675) + nrdF (b2676); located in cytosol
   enzyme: ADP reductase [Salmonella enterica], encoded by nrdF (STM2808) + nrdE (STM2807)
36. ATP + dADP => ADP + dATP (EC 2.7.4.6; DADPKIN-RXN)
   enzyme: dADP kinase [Escherichia coli], encoded by ndk (b2518); located in cytosol
   enzyme: dADP kinase [Arabidopsis thaliana], encoded by NDPK1 (At4g09320)
   enzyme: dADP kinase [Saccharomyces cerevisiae], encoded by YNK1 (YKL067W)
   enzyme: dADP kinase [Homo sapiens], encoded by NME1 (P15531) + NME2 (P22392)
   follows step 34
37. GDP + a reduced thioredoxin => dGDP + an oxidized thioredoxin + H2O (EC 1.17.4.1; GDPREDUCT-RXN)
   enzyme: GDP reductase [Arabidopsis thaliana], encoded by RNR1 (At2g21790) + RNR2A (At3g23580); cofactors: binuclear non-heme iron cluster
   enzyme: GDP reductase [Escherichia coli], encoded by nrdA (b2234) + nrdB (b2235); located in cytosol
   enzyme: GDP reductase [Homo sapiens], encoded by RRM1 (P23921) + RRM2 (P31350); cofactors: binuclear non-heme iron cluster; located in cytosol
   enzyme: GDP reductase [Saccharomyces cerevisiae], encoded by RNR2 (YJL026W) + RNR4 (YGR180C) + RNR1 (YER070W), RNR3 (YIL066C)
38. GDP + a reduced NrdH glutaredoxin-like protein => dGDP + an oxidized NrdH glutaredoxin-like protein + H2O (EC 1.17.4.1; RXN0-748)
   enzyme: GDP reductase [Salmonella enterica], encoded by nrdF (STM2808) + nrdE (STM2807); activated by ATP (allosteric); inhibited by dATP (competitive)
   enzyme: 2'-deoxyguanosine 5'-diphosphate:oxidized NrdH glutaredoxin-like protein oxidoreductase [Escherichia coli], encoded by nrdE (b2675) + nrdF (b2676); located in cytosol
39. ATP + dGDP => ADP + dGTP (EC 2.7.4.6; DGDPKIN-RXN)
   enzyme: dGDP kinase [Escherichia coli], encoded by ndk (b2518), adk (b0474); located in cytosol
   enzyme: dGDP kinase [Arabidopsis thaliana], encoded by NDPK1 (At4g09320)
   enzyme: dGDP kinase [Homo sapiens], encoded by NME1 (P15531) + NME2 (P22392)
   enzyme: dGDP kinase [Saccharomyces cerevisiae], encoded by YNK1 (YKL067W)
   follows step 37
40. ATP + UDP => ADP + UTP (EC 2.7.4.6; UDPKIN-RXN)
   enzyme: UDP kinase [Saccharomyces cerevisiae], encoded by YNK1 (YKL067W)
   enzyme: UDP kinase [Homo sapiens], encoded by NME1 (P15531) + NME2 (P22392)
   enzyme: UDP kinase [Escherichia coli], encoded by ndk (b2518); located in cytosol
   enzyme: UDP kinase [Escherichia coli], encoded by adk (b0474); inhibited by AMP; located in cytosol
   enzyme: UDP kinase [Arabidopsis thaliana], encoded by NDPK1 (At4g09320)
41. ATP + UTP + L-glutamine + H2O => 2 H+ + ADP + phosphate + CTP + L-glutamate (EC 6.3.4.2; CTPSYN-RXN)
   enzyme: CTP synthetase [Bacillus subtilis], encoded by pyrG (BSU37150)
   enzyme: CTP synthase [Homo sapiens], encoded by CTPS2 (Q9NRF8), CTPS1 (P17812)
   enzyme: CTP synthetase [Escherichia coli], encoded by pyrG (b2780); cofactors: Mg2+; activated by GTP (allosteric); inhibited by thiourea dioxide (irreversible), NADH, CTP (competitive), 2-thiouridine 5'-triphosphate (competitive), NADPH, gemcitabine 5'-triphosphate (competitive), GTP (allosteric), L-glutamate-5-semialdehyde (mixed); located in cytosol
42. ATP + AMP <=> 2 ADP (EC 2.7.4.3; ADENYL-KIN-RXN)
   enzyme: AMP kinase [Homo sapiens], encoded by AK5 (Q9Y6K8); located in cytosol
   enzyme: AMP kinase, gene not recorded (protein adenylate kinase)
   enzyme: adenylate kinase [Escherichia coli], encoded by adk (b0474); cofactors: Mg2+; activated by Mg2+; inhibited by 3'-O-(4-benzoyl)-benzoic-adenosine 5'-triphosphate (competitive), P1,P5-bis(5'-adenosyl) pentaphosphate, PTSH-PHOSPHORYLATED (allosteric); located in cytosol
   enzyme: AMP kinase [Saccharomyces cerevisiae], encoded by ADK1 (YDR226W); cofactors: Mg2+; located in cytosol
   enzyme: adenylate kinase [Arabidopsis thaliana], encoded by AAK6
43. formate + ATP + H+ => CO2 + dATP + H2O (EC 1.1.98.6; RXN0-745)
   enzyme: ATP reductase [Escherichia coli], encoded by nrdD (b4238); activated by dGTP; inhibited by dTTP, dATP; located in cytosol
44. ATP + GDP => ADP + GTP (EC 2.7.4.6; GDPKIN-RXN)
   enzyme: GDP kinase [Saccharomyces cerevisiae], encoded by YNK1 (YKL067W)
   enzyme: GDP kinase [Escherichia coli], encoded by ndk (b2518), adk (b0474); located in cytosol
   enzyme: GDP kinase [Homo sapiens], encoded by NME1 (P15531) + NME2 (P22392)
   enzyme: GDP kinase [Arabidopsis thaliana], encoded by NDPK1 (At4g09320)
45. formate + GTP + H+ => dGTP + CO2 + H2O (EC 1.1.98.6; RXN0-746)
   enzyme: GTP reductase [Escherichia coli], encoded by nrdD (b4238); activated by dTTP; inhibited by dATP; located in cytosol
46. 2 ATP + L-glutamine + hydrogencarbonate + H2O => L-glutamate + carbamoyl phosphate + 2 ADP + phosphate + 2 H+ (EC 6.3.5.5; CARBPSYN-RXN)
   enzyme: carbamoyl-phosphate synthetase, gene not recorded (protein carbamoyl-phosphate synthetase A large subunit + carbamoyl-phosphate synthetase A small subunit); cofactors: Mg2+; activated by K+; inhibited by tetraethylammonium, triethanolamine, Li+, tris, L-arginine, tetramethylammonium
   enzyme: glutamine-dependent carbamoyl-phosphate synthase [Homo sapiens], encoded by CAD (P27708); located in cytoplasm
   enzyme: carbamoyl-phosphate synthase (glutamine-hydrolysing) [Bacillus subtilis], encoded by pyrAA (BSU15510) + pyrAB (BSU15520)
   enzyme: carbamoyl phosphate synthase [Saccharomyces cerevisiae], encoded by URA2 (YJL130C); inhibited by UTP (allosteric); located in cytosol
   enzyme: carbamoyl phosphate synthetase [Escherichia coli], encoded by carB (b0033) + carA (b0032); cofactors: Mg2+; activated by L-ornithine (allosteric), IMP (allosteric), ammonium (allosteric), K+; inhibited by UMP (allosteric), acivicin, cyanate (competitive), 6-diazo-5-oxo-L-norleucine, L-2-amino-4-oxo-5-chloropentanoate, L-azaserine; located in cytosol
   enzyme: carbamoyl-phosphate synthetase [Saccharomyces cerevisiae], encoded by CPA1 (YOR303W) + CPA2 (YJR109C)
   enzyme: carbamoyl phosphate synthetase [Bacillus subtilis], encoded by carB, carA

Genes (112): GART, ADE5,7, purD, purT, PFAS, ADE6, purL, purM, purK, purE, pyrC, URA4, CAD, pyrBI, AT3G20330, URA2, pyrB, pyrI, PAICS, purC, ade1, ade13, purB, MJ0929, ADSL, purF, ADE4, PPAT, PRPS1, prsA, PRPS2, PRPS1L1, prs, AtATP-PRT2, AtATP-PRT1, hisG, hisI, At-IE, hisI-E, Q72CU7, hisA, HISN3, hisF, hisH, At-HF, ADE17, ATIC, ADE16, purH, purO, IMPDH1, guaB, IMPDH2, IMPDH, GUA1, guaA, gmk, GUK1, AGK1, PURA, purA, ade12, hisB, HISN5A, hisC, HISN7, hisN, phoA, hisK, hisD, PYRD, pyrD, URA5, pyrE, URA10, PYRE-F, pyrF, URA3, pyrH, CMPK1, URA6, PYR6, RRM1, RRM2, RNR2, RNR4, RNR1, nrdA, nrdB, RNR2A, RNR3, nrdE, nrdF, ndk, NDPK1, YNK1, NME1, NME2, adk, pyrG, CTPS2, CTPS1, AK5, ADK1, AAK6, nrdD, pyrAA, pyrAB, carB, carA, CPA1, CPA2

Identifier: PRPP-PWY
Sub-pathways: superpathway of pyrimidine ribonucleotides de novo biosynthesis; PRPP biosynthesis; superpathway of purine nucleotides de novo biosynthesis II; L-histidine biosynthesis
Expected taxonomic range: Bacteria
Key reactions: 5-(carboxyamino)imidazole ribonucleotide synthase; N5-carboxyaminoimidazole ribonucleotide mutase; AICAR transformylase; ATP reductase; 2'-deoxyadenosine 5'-diphosphate:oxidized NrdH glutaredoxin-like protein oxidoreductase; ATP reductase; 2'-deoxyadenosine 5'-diphosphate:oxidized NrdH glutaredoxin-like protein oxidoreductase; GTP reductase; 2'-deoxyguanosine 5'-diphosphate:oxidized NrdH glutaredoxin-like protein oxidoreductase; GTP reductase; 2'-deoxyguanosine 5'-diphosphate:oxidized NrdH glutaredoxin-like protein oxidoreductase; 5-(carboxyamino)imidazole ribonucleotide synthase; N5-carboxyaminoimidazole ribonucleotide mutase; AICAR transformylase; GTP reductase; 2'-deoxyguanosine 5'-diphosphate:oxidized NrdH glutaredoxin-like protein oxidoreductase; GTP reductase; 2'-deoxyguanosine 5'-diphosphate:oxidized NrdH glutaredoxin-like protein oxidoreductase; GTP reductase; 2'-deoxyguanosine 5'-diphosphate:oxidized NrdH glutaredoxin-like protein oxidoreductase; ATP reductase; 2'-deoxyadenosine 5'-diphosphate:oxidized NrdH glutaredoxin-like protein oxidoreductase; ATP reductase; 2'-deoxyadenosine 5'-diphosphate:oxidized NrdH glutaredoxin-like protein oxidoreductase; ATP reductase; 2'-deoxyadenosine 5'-diphosphate:oxidized NrdH glutaredoxin-like protein oxidoreductase; dihydroorotate dehydrogenase; dihydroorotate dehydrogenase
References: PMID 3009477

Summary:
Pyrimidine, purine, and pyridine nucleotide synthesis all require phosphoribosylpyrophosphate (PRPP) as a precursor. PRPP is utilized by both the de novo pathways and the auxiliary or salvage pathways by which endogenously formed or exogenously added pyrimidine, purine, or pyridine bases are converted to the corresponding ribonucleoside monophosphates by phosphoribosyltransferases. PRPP is also used in the histidine and tryptophan biosynthesis pathways. PRPP thus may be regarded as a precursor for the synthesis of nucleic acids, proteins, and for the NAD(P) coenzymes. The formation of PRPP therefore is subjected to strict metabolic control [PMID 3009477].
